Koduru2022 - Lactobacillus casei LC5 (BioModels MODEL2210190003): Glycolysis / Gluconeogenesis
Organism: Lacticaseibacillus casei
27 reactions and 29 genes.

1. 6-phospho-beta-glucosidase, EC 3.2.1.86
   6-Phospho-beta-D-glucosyl-(1,4)-D-glucose + H2O -> D-Glucose 6-phosphate + D-Glucose  (cytosol)
   Genes: COBRAProtein409 or COBRAProtein412 or COBRAProtein411 or COBRAProtein408 or COBRAProtein410

2. phosphoglucomutase, EC 5.4.2.2
   D-Glucose 1-phosphate <-> D-Glucose 6-phosphate  (cytosol)
   Genes: COBRAProtein421

3. Glucose 6 phosphate isomerase, EC 5.1.3.15, 5.3.1.9
   D-Glucose 6-phosphate <-> beta-D-glucose 6-phosphate  (cytosol)
   Genes: COBRAProtein640

4. b-phosphoglucomutase, EC 5.4.2.6
   beta-D-glucose 6-phosphate <-> beta-D-Glucose 1-phosphate  (cytosol)
   Genes: COBRAProtein422

5. Glucose-6-phosphate isomerase, EC 5.3.1.9
   beta-D-glucose 6-phosphate -> D-Fructose 6-phosphate  (cytosol)
   Genes: COBRAProtein640

6. glucose 6 phosphate isomerase, EC 5.3.1.9
   D-Glucose 6-phosphate <-> D-Fructose 6-phosphate  (cytosol)
   Genes: COBRAProtein640

7. phosphofructokinase, EC 2.7.1.11
   ATP + D-Fructose 6-phosphate -> ADP + D-Fructose 1,6-bisphosphate + H+  (cytosol)
   Genes: COBRAProtein400 or COBRAProtein401

8. fructose-bisphosphate aldolase, EC 4.1.2.13
   D-Fructose 1,6-bisphosphate <-> Dihydroxyacetone phosphate + Glyceraldehyde 3-phosphate  (cytosol)
   Genes: COBRAProtein199 or COBRAProtein198

9. triose-phosphate isomerase, EC 5.3.1.1
   Dihydroxyacetone phosphate <-> Glyceraldehyde 3-phosphate  (cytosol)
   Genes: COBRAProtein500 or COBRAProtein501

10. glyceraldehyde-3-phosphate dehydrogenase (NAD), EC 1.2.1.12
   Glyceraldehyde 3-phosphate + NAD+ + Phosphate <-> 3-Phospho-D-glyceroyl phosphate + H+ + NADH  (cytosol)
   Genes: COBRAProtein247 or COBRAProtein246

11. phosphoglycerate kinase, EC 2.7.2.3
   3-Phospho-D-glyceroyl phosphate + ADP <-> 3-Phospho-D-glycerate + ATP  (cytosol)
   Genes: COBRAProtein413

12. phosphoglycerate mutase, EC 5.4.2.1
   3-Phospho-D-glycerate <-> D-Glycerate 2-phosphate  (cytosol)
   Genes: COBRAProtein418 or COBRAProtein417 or COBRAProtein416 or COBRAProtein419 or COBRAProtein420

13. enolase, EC 4.2.1.11
   D-Glycerate 2-phosphate <-> H2O + Phosphoenolpyruvate  (cytosol)
   Genes: COBRAProtein193

14. pyruvate kinase, EC 2.7.1.40
   ADP + H+ + Phosphoenolpyruvate -> ATP + Pyruvate  (cytosol)
   Genes: COBRAProtein466

15. pyruvate kinase, EC 2.7.1.40
   dADP + H+ + Phosphoenolpyruvate <-> dATP + Pyruvate  (cytosol)
   Genes: COBRAProtein466

16. pyruvate kinase, EC 2.7.1.40
   dGDP + H+ + Phosphoenolpyruvate <-> dGTP + Pyruvate  (cytosol)
   Genes: COBRAProtein466

17. pyruvate kinase, EC 2.7.1.40
   H+ + Phosphoenolpyruvate + UDP -> Pyruvate + UTP  (cytosol)
   Genes: COBRAProtein466

18. pyruvate kinase, EC 2.7.1.40
   GDP + H+ + Phosphoenolpyruvate -> GTP + Pyruvate  (cytosol)
   Genes: COBRAProtein466

19. pyruvate kinase, EC 2.7.1.40
   CDP + H+ + Phosphoenolpyruvate -> CTP + Pyruvate  (cytosol)
   Genes: COBRAProtein466

20. pyruvate kinase, EC 2.7.1.40
   H+ + IDP + Phosphoenolpyruvate -> ITP + Pyruvate  (cytosol)
   Genes: COBRAProtein466

21. Fructose 6-phosphate aldolase, EC 4.1.2
   D-Fructose 6-phosphate <-> Dihydroxyacetone + Glyceraldehyde 3-phosphate  (cytosol)
   Genes: COBRAProtein696

22. fructose-bisphosphatase, EC 3.1.3.11
   D-Fructose 1,6-bisphosphate + H2O -> D-Fructose 6-phosphate + Phosphate  (cytosol)
   Genes: COBRAProtein362

23. ADP D fructose 6 phosphate 1 phosphotransferase, EC 2.7.1.146
   ADP + D-Fructose 6-phosphate <-> AMP + D-Fructose 1,6-bisphosphate + H+  (cytosol)
   Genes: COBRAProtein168

24. hexokinase (D-glucose:ATP), EC 2.7.1.2
   ATP + D-Glucose -> ADP + D-Glucose 6-phosphate + H+  (cytosol)
   Genes: COBRAProtein281

25. fructokinase, EC 2.7.1.56
   ATP + D-Fructose -> ADP + D-Fructose 6-phosphate + H+  (cytosol)
   Genes: COBRAProtein281

26. hexokinase (mannose:ATP)
   ATP + D-Mannose -> ADP + D-Mannose 6-phosphate  (cytosol)
   Genes: COBRAProtein281

27. 6-phospho-alpha-glucosidase, EC 3.2.1.122
   H2O + Lactose-6-phosphate -> D-Glucose 6-phosphate + D-Glucose  (cytosol)
   Genes: COBRAProtein668